# (S)-reticuline:oxygen oxidoreductase (methylene-bridge-forming)
KEGG reaction R03831

[Equation]
(S)-Reticuline + Oxygen <=> (S)-Scoulerine + Hydrogen peroxide

[Compounds]
* Oxygen (C00007, O2)
* Hydrogen peroxide (C00027, H2O2)
* (S)-Reticuline (C02105, C19H23NO4)
* (S)-Scoulerine (C02106, C19H21NO4)

[Substrate-product pairs]
* (S)-Reticuline / (S)-Scoulerine (RC01006)
* Oxygen / Hydrogen peroxide (RC02755)

[Pathways]
* Isoquinoline alkaloid biosynthesis (map00950)
* Metabolic pathways (map01100)
* Biosynthesis of secondary metabolites (map01110)

[Modules]
* Sanguinarine biosynthesis, (S)-reticuline => sanguinarine (M00945)
* Noscapine biosynthesis, (S)-reticuline => noscapine (M00946)

[Enzymes]
* reticuline oxidase (EC 1.21.3.3)

[Orthologs]
* reticuline oxidase (BBE1, K00307)

[Cross-references]
* RHEA: 19888
